Complex: Bud14p/Glc7p complex
Organism: Saccharomyces cerevisiae S288C
Source: CYC2008 curated catalogue

Subunits:
- BUD14
- GLC7

Method: Two-hybrid,Affinity Capture-Western
References: PMID 16107882